Reaction: NAD+ + H2O + acetylated p300-peptide <-> Nicotinamide + deacetylated p300-peptide + O-Acetyl-ADP-ribose (SABIO-RK)

Plasmodium falciparum: protein acetyllysine N-acetyltransferase (EC 2.3.1.286), EP300 (Q09472), Sir2A (Q8IE47). Source: Plasmodium falciparum Sir2 is an NAD+-dependent deacetylase and an acetyllysine-dependent and acetyllysine-independent NAD+ glycohydrolase (PMID 18729382).
  H2O + acetylated p300-peptide + NAD+ => O-Acetyl-ADP-ribose + deacetylated p300-peptide + Nicotinamide; rate law Michaelis-Menten; recombinant; 30 °C; concentration(acetylated p300-peptide) 0 to 0.0005 M, concentration(unknown compound) 3e-06 M, concentration(NAD+) 0.0004 M, Km(acetylated p300-peptide) 8.5e-05 ± 1.3e-05 M, kcat 0.00092 ± 5e-05 s^-1
Plasmodium falciparum: protein acetyllysine N-acetyltransferase (EC 2.3.1.286), Sir2A (Q8IE47), EP300 (Q09472). Source: Plasmodium falciparum Sir2 is an NAD+-dependent deacetylase and an acetyllysine-dependent and acetyllysine-independent NAD+ glycohydrolase (PMID 18729382).
  acetylated p300-peptide + H2O + NAD+ => deacetylated p300-peptide + O-Acetyl-ADP-ribose + Nicotinamide; rate law Product inhibition; recombinant; 30 °C; concentration(acetylated p300-peptide) 0.0002 M, Ki(Nicotinamide) 91 ± 4 s^-1, concentration(unknown compound) 3e-06 M, concentration(Nicotinamide) 0 to 0.0003 M, concentration(NAD+) 0.0004 M